MNXR170387: reaction in the MetaNetX namespace

Reaction: (9Z)-hexadecenoyl-[ACP] (MNXM1090227) + NAD(+) (MNXM8) = (2E,9Z)-hexadecadienoyl-[ACP] (MNXM1090812) + NADH (MNXM10)
Not balanced or not checked.

The same reaction in each source database:
- Rhea 54904: (2E,9Z)-hexadecadienoyl-[ACP] + NADH + H(+) = (9Z)-hexadecenoyl-[ACP] + NAD(+)
